phosphonoacetate degradation

Source: MetaCyc pathway diagram

Identifier: P483-PWY

Processes:
1. phosphonoacetate + H2O => phosphate + acetate + H+
   catalysed by: PhnA (needs or is activated by Zn2+) (inhibited by o-phenanthroline, phosphonoformate, 3-phosphonopropanoate, EDTA); PhnA (needs or is activated by Zn2+) (inhibited by EDTA)
